Candidate Homo sapiens genes, from OCR of the figure and alias matching: SOX9, RUNX2, SMAD4

Caption: A simplified diagram of signal pathway convergence at downstream nuclear targets. Targets including Runx2, Osx, and Sox9 are vital to MSC differentiation and are modulated by the SMAD pathway as well as upstream MAPKs including JNK, ERK1/2 and P38.
Paper: Bioreactors to Influence Stem Cell Fate: Augmentation of Mesenchymal Stem Cell Signaling Pathways via Dynamic Culture Systems. Andrew B. Yeatts, et al. Biochim Biophys Acta. 2013 Feb;1830(2):2470-2480. PMC3461086, Figure 4
Pathway figure: Simplified diagram of signal pathway convergence at downstream nuclear targets
